Reaction: coumarin 120 + t-Butyloxycarbonyl-Glu(O-benzyl ester)-Ala-Arg = t-Butyloxycarbonyl-Glu(O-benzyl ester)-Ala-Arg-7-Amino-4-methylcoumarin + H2O
Not balanced or not checked.
Compounds:
- coumarin 120 (MNXM16857; chebi:51771), C10H9NO2, charge 0, SMILES CC1=CC(=O)OC2=CC(N)=CC=C12
- t-Butyloxycarbonyl-Glu(O-benzyl ester)-Ala-Arg (MNXM169195; sabiorkM:29790)
- t-Butyloxycarbonyl-Glu(O-benzyl ester)-Ala-Arg-7-Amino-4-methylcoumarin (MNXM169196; sabiorkM:29791)
- H2O (WATER; mnx:WATER), H2O, charge 0, SMILES [H]O[H]

The same reaction in each source database:
- SABIO-RK: H2O + t-Butyloxycarbonyl-Glu(O-benzyl ester)-Ala-Arg-7-Amino-4-methylcoumarin = NH2Mec + t-Butyloxycarbonyl-Glu(O-benzyl ester)-Ala-Arg

Names: coagulation factor XIa
EC numbers: 3.4.21.27 (coagulation factor XIa)
Source identifiers: SABIO-RK 14036
MetaNetX MNXR132564
